González-Domenech2012_MetabolicNetwork_iCG238 (BioModels MODEL1110130000): Oxidative Phosphorylation
Organism: Blattabacterium cuenoti
9 reactions and 16 genes.

- ADP_C10H12N5O10P2 [cytosol] + 4 H+_H [extraorganism] + Phosphate_HO4P [cytosol] ⇌ ATP_C10H12N5O13P3 [cytosol] + 3 H+_H [cytosol] + H2O_H2O [cytosol]. ATP synthase (four protons for one ATP) (EC 3.6.3.14), encoded by (BLBBGE_566 and BLBBGE_565 and BLBBGE_567) and (BLBBGE_564 and BLBBGE_563 and BLBBGE_562 and BLBBGE_073 and BLBBGE_074).
- 2.5 H+_H [cytosol] + 0.5 O2_O2 [cytosol] + Menaquinol 8_C51H74O2 [cytosol] → 2.5 H+_H [extraorganism] + H2O_H2O [cytosol] + Menaquinone 8_C51H72O2 [cytosol]. cytochrome oxidase bo3 (ubiquinol-8: 2.5 protons) (EC 1.9.3.1), encoded by BLBBGE_414 and BLBBGE_416.
- Glycerol 3-phosphate_C3H7O6P + Menaquinone 8_C51H72O2 ⇌ Dihydroxyacetone phosphate_C3H5O6P + Menaquinol 8_C51H74O2 in the cytosol. glycerol-3-phosphate dehydrogenase (ubiquinone-8) (EC 1.1.5.3), encoded by BLBBGE_458.
- Flavin adenine dinucleotide reduced_C27H33N9O15P2 + Menaquinone 8_C51H72O2 ⇌ Flavin adenine dinucleotide oxidized_C27H31N9O15P2 + Menaquinol 8_C51H74O2 in the cytosol. succinate dehydrogenase, encoded by BLBBGE_151 and BLBBGE_152 and BLBBGE_153.
- H+_H + Menaquinone 8_C51H72O2 + Nicotinamide adenine dinucleotide - reduced_C21H27N7O14P2 → Menaquinol 8_C51H74O2 + Nicotinamide adenine dinucleotide_C21H26N7O14P2 in the cytosol. NADH dehydrogenase (menaquinone-8 & 0 protons) (EC 1.6.5.3), encoded by BLBBGE_193.
- 3 H+_H [cytosol] + Menaquinone 8_C51H72O2 [cytosol] + Nicotinamide adenine dinucleotide - reduced_C21H27N7O14P2 [cytosol] → 2 H+_H [extraorganism] + Menaquinol 8_C51H74O2 [cytosol] + Nicotinamide adenine dinucleotide_C21H26N7O14P2 [cytosol]. NADH dehydrogenase (menaquinone-8 & 2 protons) (EC 1.6.5.3), encoded by BLBBGE_193.
- 2-Demethylmenaquinone 8_C50H70O2 [cytosol] + 3.8 H+_H [cytosol] + Nicotinamide adenine dinucleotide - reduced_C21H27N7O14P2 [cytosol] → 2-Demethylmenaquinol 8_C50H72O2 [cytosol] + 2.8 H+_H [extraorganism] + Nicotinamide adenine dinucleotide_C21H26N7O14P2 [cytosol]. NADH dehydrogenase (demethylmenaquinone-8 & 2.8 protons) (EC 1.6.5.3), encoded by BLBBGE_193.
- 2-Demethylmenaquinone 8_C50H70O2 + H+_H + Nicotinamide adenine dinucleotide - reduced_C21H27N7O14P2 → 2-Demethylmenaquinol 8_C50H72O2 + Nicotinamide adenine dinucleotide_C21H26N7O14P2 in the cytosol. NADH dehydrogenase (demethylmenaquinone-8 & 0 protons) (EC 1.6.5.3), encoded by BLBBGE_193.
- H+_H + Nicotinamide adenine dinucleotide phosphate - reduced_C21H26N7O17P3 + Oxidized thioredoxin_X → Nicotinamide adenine dinucleotide phosphate_C21H25N7O17P3 + Reduced thioredoxin_XH2 in the cytosol. thioredoxin reductase (NADPH) (EC 1.8.1.9), encoded by BLBBGE_045.